MetaCyc pathway class: Ascorbate Biosynthesis

ModelSEED biochemistry holds 54 reactions in this class.

Broader classes: Vitamin Biosynthesis; Cofactor, Prosthetic Group, Electron Carrier, and Vitamin Biosynthesis

Pathways whose reactions all fall in this class (12):
- D-mannose degradation (1 reactions)
- GDP-L-galactose biosynthesis (2 reactions)
- L-ascorbate biosynthesis I (L-galactose pathway) (10 reactions)
- L-ascorbate biosynthesis II (L-gulose pathway) (6 reactions)
- L-ascorbate biosynthesis III (6 reactions)
- L-ascorbate biosynthesis IV (9 reactions)
- L-ascorbate biosynthesis V (12 reactions)
- L-ascorbate biosynthesis VI (engineered pathway) (11 reactions)
- mannitol biosynthesis (1 reactions)
- UDP-α-D-galacturonate biosynthesis I (from UDP-D-glucuronate) (1 reactions)
- UDP-α-D-glucose biosynthesis I (4 reactions)
- UDP-α-D-glucuronate biosynthesis (from UDP-glucose) (2 reactions)